Butirosin and neomycin biosynthesis in Saccharomyces cerevisiae S288C
Subsystem of Smallbone2013 - Yeast metabolic model with linlog rate law (BioModels BIOMD0000000471), a genome-scale metabolic model of Saccharomyces cerevisiae S288C. It holds 1 reaction.
The model assigns no subsystems; reactions are grouped by the KEGG pathway of their KEGG reaction, so a group may be only a fragment of its pathway.

reaction | equation | compartment | EC | gene rule | PMID
r_0534: hexokinase (D-glucose:ATP) | ATP + D-glucose ⇌ ADP + D-glucose 6-phosphate | cell | - | - | -